BCR–ABL pathway drives signaling in H929 cells and phosphorylation is inhibited by imatinib
Triomics Analysis of Imatinib-Treated Myeloma Cells Connects Kinase Inhibition to RNA Processing and Decreased Lipid Biosynthesis. Susanne B. Breitkopf, et al. Anal Chem. ;87(21):10995-11006. PMC5585869, Figure 5

BCR–ABL pathway drives signaling in H929 cells and phosphorylation is inhibited by imatinib. Additionally, short incubation with imatinib regulates transcription through increased phosphorylation of RNA splicing factors, causing abrogation of nascent RNA production and inhibition of RNA degradation. Inhibition of newly formed RNA results in RNA mononucleotide accumulation and inhibition of the glucose-driven metabolic pathways (glycolysis and PPP) through acetyl-CoA. This results in a decrease in fatty acid and lipid biosynthesis.

Text mining of the figure suggests these Homo sapiens genes: SHC1, GAB2, BCR, NPAT
